EC 1.13.11.87: endo-cleaving rubber dioxygenase (BRENDA) (part 2 of 2)
Reaction: Cleavage of cis-1,4-polyisoprene polymers into a mixture of compounds, including a C20 compound ((4Z,8Z,12Z,16Z,20Z,24Z)-4,8,12,16,20,24-hexamethyl-28-oxononacosa-4,8,12,16,20,24-hexaenal), a C25 compound ((4Z,8Z,12Z,16Z,20Z)-4,8,12,16,20-pentamethyl-24-oxopentacosa-4,8,12,16,20-pentaenal), a C30 compound ((4Z,8Z,12Z,16Z)-4,8,12,16-tetramethyl-20-oxohenicosa-4,8,12,16-tetraenal), and larger isoprenologes such as C35, C40, C45, and higher analogues

Andler, R.; Valdes, C.; Diaz-Barrera, A.; Steinbuechel, A. Biotransformation of poly(cis-1,4-isoprene) in a multiphase enzymatic reactor for continuous extraction of oligo-isoprenoid molecules (2020), New Biotechnol., 58, 10-16 .
Organisms: Gordonia polyisoprenivorans, Gordonia polyisoprenivorans VH2
Protein: lcp1 (H6N162) [Gordonia polyisoprenivorans, Gordonia polyisoprenivorans VH2]
Natural substrates and products: cis-1,4-polyisoprene + n O2 -> ? (the enzyme produces a mixture of oligo-isoprenoids (C20, C25, C30 and higher oligo-isoprenoids)) [Gordonia polyisoprenivorans, Gordonia polyisoprenivorans VH2]
Substrates and products: cis-1,4-polyisoprene rubber particles + O2 -> ? (the mass distribution of the degradation products differs depending on the extraction solvent. In the presence of pentane, at least 21 oligo(cis-1,4-isoprene) molecules are detected ranging from 304 Da (3 isoprene units) to 1664 Da (23 isoprene units), whereas after ethyl acetate extraction, only 8 oligo(cis-1,4-isoprene) molecules are identified ranging from 304 Da (3 isoprene units) to 780 Da (10 isoprene units)) [Gordonia polyisoprenivorans, Gordonia polyisoprenivorans VH2]; polyisoprene latex milk + O2 -> ? (polyisoprene latex milk with an average molecular weight Mn of the polyisoprene of 400,000 g/mol) [Gordonia polyisoprenivorans, Gordonia polyisoprenivorans VH2]
Cofactors: heme [Gordonia polyisoprenivorans]
Inhibitors (-): ethyl acetate (the presence of ethyl acetate does not completely inhibit the activity of the enzyme) [Gordonia polyisoprenivorans]; pentane (the presence of pentane does not completely inhibit the activity of the enzyme) [Gordonia polyisoprenivorans]
Specific activity: 3.1 µmol/min/mg (in 0.2 M Tris buffer with pentane, at pH 7.0 and 30°C) [Gordonia polyisoprenivorans]; 3.25 µmol/min/mg (in 0.2 M Tris buffer with ethyl acetate, at pH 7.0 and 30°C) [Gordonia polyisoprenivorans]; 4.66 µmol/min/mg (in 0.2 M Tris buffer, at pH 7.0 and 30°C) [Gordonia polyisoprenivorans]
Cloning: expressed in Escherichia coli C41(DE3) cells [Gordonia polyisoprenivorans]
Names used: latex clearing protein [Gordonia polyisoprenivorans]; Lcp1 [Gordonia polyisoprenivorans]

Zhang, H.; Kong, D.; Wang, L.; Xia, W.; Yao, C.; Wu, J. Degradation of UV-pretreated polyolefins by latex clearing protein from Streptomyces sp. strain K30 (2022), Sci. Total Environ., 806, 150779 .
Organisms: Streptomyces sp. K30
Natural substrates and products: cis-1,4-polyisoprene + n O2 -> (not stated)
Substrates and products: cis-1,4-polyisoprene + n O2 -> (not stated); the enzyme degrades UV-oxidized polyolefin plastics (polyethylene, polypropylene, and polystyrene); products: (not stated)
Cofactors: heme
Application: degradation the enzyme has great potential for polyethylene and polypropylene degradation
Names used: latex clearing protein; Lcp